Organisms with evidence: Homo sapiens
Source: MetaCyc

Reactions in order:
1. creatine + ATP <=> H+ + Nω-phosphocreatine + ADP (EC 2.7.3.2)
   enzyme: creatine kinase [Homo sapiens], encoded by CKB (P12277); cofactors: Mg2+; inhibited by 4-hydroxy-2-nonenal
   enzyme: creatine kinase [Homo sapiens], encoded by CKMT1A (P12532); cofactors: Mg2+; located in mitochondrion
   enzyme: creatine kinase [Homo sapiens], encoded by CKM (P06732), CKM (P06732) + CKB (P12277), CKMT2 (P17540); cofactors: Mg2+

Genes (4): CKB, CKMT1A, CKM, CKMT2

Pathway name: creatine phosphate biosynthesis

Identifier: PWY-6158
Pathway class: Metabolic Regulator Biosynthesis; Amide, Amidine, Amine, and Polyamine Biosynthesis
Expected taxonomic range: Vertebrata
